IWS1 (interacts with SUPT6H, CTD assembly factor 1)
Homo sapiens, CollecTRI2

Regulator class: candidate transcription cofactor
Content: signed links from curated resources and from text mining of abstracts (ExTRI2); counts in brackets are statements of an increase or a decrease

Activated targets (3):
- CCND1 (cyclin D1): ExTRI2; PMID 25689719
- IFNA1 (interferon alpha 1): ExTRI2; PMID 34635782
- IFNB1 (interferon beta 1): ExTRI2; PMID 34635782

Repressed targets (2):
- PABPC1 (poly(A) binding protein cytoplasmic 1): ExTRI2; PMID 19141475
- U2AF2 (U2 small nuclear RNA auxiliary factor 2): ExTRI2; PMID 34635782, 35764644, 34330897

Targets with no sign in the literature, given a positive sign by the database's default rules (2):
- MYC (MYC proto-oncogene, bHLH transcription factor): ExTRI2; PMID 19141475
- FGFR2 (fibroblast growth factor receptor 2): ExTRI2; PMID 24462114, 24596211
